# C1a-C1b:*-O1a:C1z-C1z
KEGG reaction class RC00257 (atom-type changes at the reaction centre, the different atoms and the matched atoms)

Substrate-product pairs
  ent-Kaurene / Kaur-16-en-18-ol
  Gibberellin A12 / Gibberellin A15 open lactone
  18-Hydroxycorticosterone / Corticosterone
  5-Deoxystrigol / Sorgomol
  Gibberellin A53 / Gibberellin A44 diacid
  14alpha-Methylsteroid / 14alpha-Hydroxymethylsteroid
  Abscisate / 8'-Hydroxyabscisate
  (-)-Abietadiene / Abietinol
  Testosterone / 19-Hydroxytestosterone
  9beta-Pimara-7,15-diene / 9beta-Pimara-7,15-dien-19-ol
  Soyasapogenol B / Sophoradiol
  Levopimaradiene / Levopimarinol
  Palustradiene / Palustradienol
  Gibberellin A14 / Gibberellin A37 open lactone
  Cucurbitadienol / 19-Hydroxycucurbitadienol
  Isopimara-7,15-diene / Isopimaradienol
  Neoabietadiene / Neoabietinol
  Androstenedione / 19-Hydroxyandrost-4-ene-3,17-dione
  11-Hydroxysugiol / 11,20-Dihydroxysugiol
  beta-Amyrin / 24-Hydroxy-beta-amyrin
  beta-Amyrin / Erythrodiol
  24-Methylidenecycloartanol / 4alpha-(Hydroxymethyl)-4beta,14alpha-dimethyl-9beta,19-cyclo-5alpha-ergost-24(24(1))-en-3beta-ol
  3beta-Hydroxy-4,4-dimethylsteroid / 3beta-Hydroxy-4beta-hydroxymethyl-4alpha-methylsteroid
  Juvenile hormone III / 12-trans-Hydroxy juvenile hormone III
  4,4-Dimethyl-5alpha-cholest-7-en-3beta-ol / 4alpha-Hydroxymethyl-4beta-methyl-5alpha-cholest-7-en-3beta-ol
  11-Oxo-beta-amyrin / 30-Hydroxy-11-oxo-beta-amyrin

Reactions
  ent-Kaurene + [Reduced NADPH---hemoprotein reductase] + Oxygen <=> Kaur-16-en-18-ol + [Oxidized NADPH---hemoprotein reductase] + H2O (R06291)
  Gibberellin A12 + 2-Oxoglutarate + Oxygen <=> Gibberellin A15 open lactone + Succinate + CO2 (R06322)
  Corticosterone + 2 Reduced adrenal ferredoxin + Oxygen + 2 H+ <=> 18-Hydroxycorticosterone + 2 Oxidized adrenal ferredoxin + H2O (R03262)
  5-Deoxystrigol <=> Sorgomol (R13559)
  Gibberellin A53 + 2-Oxoglutarate + Oxygen <=> Gibberellin A44 diacid + Succinate + CO2 (R05097)
  14alpha-Methylsteroid + [Reduced NADPH---hemoprotein reductase] + Oxygen <=> 14alpha-Hydroxymethylsteroid + [Oxidized NADPH---hemoprotein reductase] + H2O (R12119)
  Abscisate + [Reduced NADPH---hemoprotein reductase] + Oxygen <=> 8'-Hydroxyabscisate + [Oxidized NADPH---hemoprotein reductase] + H2O (R07202)
  (-)-Abietadiene + [Reduced NADPH---hemoprotein reductase] + Oxygen <=> Abietinol + [Oxidized NADPH---hemoprotein reductase] + H2O (R06351)
  Testosterone + [Reduced NADPH---hemoprotein reductase] + Oxygen <=> 19-Hydroxytestosterone + [Oxidized NADPH---hemoprotein reductase] + H2O (R02501)
  9beta-Pimara-7,15-diene + Oxygen + [Reduced NADPH---hemoprotein reductase] <=> 9beta-Pimara-7,15-dien-19-ol + [Oxidized NADPH---hemoprotein reductase] + H2O (R09862)
  Sophoradiol + [Reduced NADPH---hemoprotein reductase] + Oxygen <=> Soyasapogenol B + [Oxidized NADPH---hemoprotein reductase] + H2O (R09605)
  Levopimaradiene <=> Levopimarinol (R06352)
  Palustradiene <=> Palustradienol (R09108)
  Gibberellin A14 <=> Gibberellin A37 open lactone (R06324)
  Cucurbitadienol + [Reduced NADPH---hemoprotein reductase] + Oxygen <=> 19-Hydroxycucurbitadienol + [Oxidized NADPH---hemoprotein reductase] + H2O (R12833)
  Isopimara-7,15-diene <=> Isopimaradienol (R09112)
  Neoabietadiene <=> Neoabietinol (R06353)
  Androstenedione + [Reduced NADPH---hemoprotein reductase] + Oxygen <=> 19-Hydroxyandrost-4-ene-3,17-dione + [Oxidized NADPH---hemoprotein reductase] + H2O (R01840)
  11-Hydroxysugiol + [Reduced NADPH---hemoprotein reductase] + Oxygen <=> 11,20-Dihydroxysugiol + [Oxidized NADPH---hemoprotein reductase] + H2O (R11979)
  beta-Amyrin + [Reduced NADPH---hemoprotein reductase] + Oxygen <=> 24-Hydroxy-beta-amyrin + [Oxidized NADPH---hemoprotein reductase] + H2O (R09604)
  beta-Amyrin + Oxygen + [Reduced NADPH---hemoprotein reductase] <=> Erythrodiol + [Oxidized NADPH---hemoprotein reductase] + H2O (R10921)
  24-Methylidenecycloartanol + 2 Ferrocytochrome b5 + Oxygen + 2 H+ <=> 4alpha-(Hydroxymethyl)-4beta,14alpha-dimethyl-9beta,19-cyclo-5alpha-ergost-24(24(1))-en-3beta-ol + 2 Ferricytochrome b5 + H2O (R12368)
  3beta-Hydroxy-4,4-dimethylsteroid + NADH + H+ + Oxygen <=> 3beta-Hydroxy-4beta-hydroxymethyl-4alpha-methylsteroid + NAD+ + H2O (R12357)
  Juvenile hormone III <=> 12-trans-Hydroxy juvenile hormone III (R08155)
  4,4-Dimethyl-5alpha-cholest-7-en-3beta-ol + 2 Ferrocytochrome b5 + Oxygen + 2 H+ <=> 4alpha-Hydroxymethyl-4beta-methyl-5alpha-cholest-7-en-3beta-ol + 2 Ferricytochrome b5 + H2O (R04501)
  14alpha-Methylsteroid + 2 Reduced ferredoxin + 2 H+ + Oxygen <=> 14alpha-Hydroxymethylsteroid + 2 Oxidized ferredoxin + H2O (R12318)
  11-Oxo-beta-amyrin + Oxygen + [Reduced NADPH---hemoprotein reductase] <=> 30-Hydroxy-11-oxo-beta-amyrin + [Oxidized NADPH---hemoprotein reductase] + H2O (R10313)

Pathways
  Steroid hormone biosynthesis (rn00140)
  Diterpenoid biosynthesis (rn00904)
  Carotenoid biosynthesis (rn00906)
  Sesquiterpenoid and triterpenoid biosynthesis (rn00909)
  Insect hormone biosynthesis (rn00981)
  Biosynthesis of various alkaloids (rn00996)
  Metabolic pathways (rn01100)
  Biosynthesis of secondary metabolites (rn01110)

Orthologs
  ent-kaurene oxidase [EC:1.14.14.86] (K04122)
  gibberellin-44 dioxygenase [EC:1.14.11.12] (K05282)
  steroid 11beta-monooxygenase / corticosterone 18-monooxygenase [EC:1.14.15.4 1.14.15.5] (K07433)
  aromatase [EC:1.14.14.14] (K07434)
  (+)-abscisic acid 8'-hydroxylase [EC:1.14.14.137] (K09843)
  cytochrome P450 monooxygenase 2 (K12918)
  beta-amyrin 24-hydroxylase [EC:1.14.14.134] (K15814)
  sesquiterpenoid omega-hydroxylase (K15826)
  ent-kaurene oxidase [EC:1.14.14.86] (K21292)
  11-hydroxysugiol 20-monooxygenase [EC:1.14.14.67] (K22637)
  cucurbitadienol 19-hydroxylase [EC:1.14.14.-] (K25486)
  sorgomol synthase (K28538)
